Mechanistically, DHM inhibits tumour cell proliferation
Multiple molecular and cellular mechanisms of the antitumour effect of dihydromyricetin (Review). Tian Xia, et al. Biomed Rep. 2024 May;20(5). PMC11019658, F1

Mechanistically, DHM inhibits tumour cell proliferation. The numbers in the figure indicate the following: (1) DHM decreases the production of the CDC25A, CDC2 and phosphorylated CDC2 proteins, induces cell cycle arrest in the G1/S phase, and inhibits cell proliferation. (2) The phosphorylation of CDK1 by DHM inactivates the CDK1/cell cycle protein B1 complex, thereby inducing G2/M-phase cell cycle arrest and thus inhibiting the growth of hepatocellular carcinoma cells. (3) DHM increases the protein and RNA levels of p21, induces G2-M cell cycle arrest in U2OS osteosarcoma cells, and inhibits cell proliferation. (4) DHM upregulates the expression of miR-455-3p and inhibits the expression of the downstream target ZEB1, thereby inhibiting the proliferation of cholangiocarcinoma cells. (5) DHM decreases the protein expression of CXCR4 and inhibits the proliferation of PC-3 tumour cells. (6) DHM targets the activation of ERK1/2 and Akt to inhibit the proliferation of fibroblasts in lung cancer cells. (7) DHM regulates the activation of the Akt/STAT3 signalling pathway and the expression of HMGB1 to inhibit the proliferation of BGC-823 cells. DHM, dihydromyricetin; miR, microRNA

Automatic matches of the figure's words to Homo sapiens gene names (unchecked): CDC25A, CXCR4, STAT3, ZEB1, HMGB1
